MNXR148058: gibberellin-44 dioxygenase

Reaction: 2-oxoglutarate (MNXM1368744) + O2 (MNXM735438) + Procollagen L-proline (MNXM738622) = CO2 (MNXM13) + succinate (MNXM25) + Procollagen trans-4-hydroxy-L-proline (MNXM7700)
Not balanced or not checked.
EC numbers: 1.14.11.12 (gibberellin-44 dioxygenase)

The same reaction in each source database:
- SABIO-RK 8439: O2 + 2-Oxoglutarate + Procollagen L-proline = CO2 + Succinate + Procollagen trans-4-hydroxy-L-proline
